EC 3.2.1.227: N-acetyllactosaminidase

Class: Hydrolases (EC 3.-.-.-) > Glycosylases (EC 3.2.-.-) > Glycosidases, i.e. enzymes hydrolyzing O- and S-glycosyl compounds (EC 3.2.1.-)
Reaction catalysed:
- beta-D-Gal-(1->4)-beta-D-GlcNAc-(1->3)-beta-D-Gal-(1->4)-D-Glc + H2O = N-acetyllactosamine + lactose
Rhea reactions: beta-D-Gal-(1->4)-beta-D-GlcNAc-(1->3)-beta-D-Gal-(1->4)-D-Glc + H2O = N-acetyllactosamine + lactose (RHEA:83143)
Comments:
- The enzyme, characterized from several bacterial species, hydrolyzes the terminal N-acetyllactosamine residue (beta-D-Gal-(1->4)-D-GlcNAc) from the non-reducing end of oligosaccharides with the structure beta-D-Gal (1->4)-beta-D-GlcNAc-(1->3)-beta-D-Gal-(1->R).
- The enzyme also catalyzes the activity of EC 3.2.1.140 and is not active on oligosaccharides with a terminal GlcNAc residue.

Swiss-Prot proteins (5 in 5 organisms):
- Aquimarina sp. (strain TRL1): HN014_05325 (P0DY29)
- Paludibaculum fermentans: IRI77_04675 (A0A7S7NT01)
- Parabacteroides distasonis: HHO38_02500 (A0A7L5EB83)
- Planctomycetales bacterium (strain ZRK34): HED60_03330 (P0DY30)
- Treponema denticola (strain ATCC 35405 / DSM 14222 / CIP 103919 / JCM 8153 / KCTC 15104): TDE_1723 (Q73LY9)
